Relations of Homo sapiens MIR7705 in Comparative Toxicogenomics Database, through Pathway Commons

MIR7705 is affected by paracetamol [PMID 29067470]; sodium arsenite [PMID 34032870].